Pathway figure: Outline of two potential mechanisms of Spt20 in C
Paper: SPT20 Regulates the Hog1-MAPK Pathway and Is Involved in Candida albicans Response to Hyperosmotic Stress. Lianfang Wang, et al. Front Microbiol. 2020;11:213. PMC7047840, F6
Text mining of the figure suggests these Homo sapiens genes: GPD2, ADH7

Caption: Outline of two potential mechanisms of Spt20 in C. albicans response to osmotic stress. Previous work found that when cells are subjected to high osmolarity, Hog1 is activated and bind to osmostress promoters, then recruits SAGA complex components to induce expression of Hog1-dependent osmostress response genes and genes involved in glycerol accumulation. In our study, we found that Spt20 regulates the phosphorylation of Hog1 in response to osmotic stress.
